A drug

Properties
- Formula: C33H35F4N3O2
- Exact mass: 581.2665
- Mol weight: 581.64

Efficacy
- Anti-inflammatory, Complement C5a receptor antagonist

Targets
- C5AR1 (CD88)

Pathways of the targets
- Neuroactive ligand-receptor interaction (hsa04080)
- Complement and coagulation cascades (hsa04610)

Metabolism
- Enzyme: CYP3A4

Class
- Metabolizing enzyme substrate
- DG01633  CYP3A/CYP3A4 substrate
- DG02913  CYP3A4 substrate

Name of this drug: Avacopan (JAN/USAN/INN)
KEGG drug D11093
Also called: Tavneos (TN)

Classification
- Anatomical Therapeutic Chemical (ATC) classification > L ANTINEOPLASTIC AND IMMUNOMODULATING AGENTS > L04 IMMUNOSUPPRESSANTS > L04A IMMUNOSUPPRESSANTS > L04AJ Complement inhibitors > L04AJ05 Avacopan
- USP drug classification > Immunological Agents > Immunological Agents, Other > Complement Inhibitors > Avacopan
- Therapeutic category of drugs in Japan > 3  Agents affecting metabolism > 39  Other agents affecting metabolism > 399  Miscellaneous > 3999  Others
- Drug groups > Metabolizing enzyme substrate > DG01633  CYP3A/CYP3A4 substrate > DG02913  CYP3A4 substrate
- Target-based classification of drugs > G Protein-coupled receptors > Rhodopsin family > Anaphylatoxin > C5AR1 (CD88)
- New drug approvals in the USA [br08319.html] > New molecular entities and new therapeutic biological products
- New drug approvals in Europe [br08329.html] > European public assessment reports (EPAR) authorised medicine
- New drug approvals in Japan [br08318.html] > Drugs with new active ingredients
- New drug approvals in the USA, Europe and Japan [br08328.html] > Approval dates by FDA, EMA and PMDA
- Drug metabolizing enzymes and transporters [br08309.html] > Drug metabolizing enzymes

Comment
- Treatment of anti-neutrophil cytoplasmic antibody (ANCA)-associated vasculitis
- Therapeutic category: 3999
- ATC code: L04AJ05
- Product: D11093<JP/US>

Cross-references
- CAS: 1346623-17-3
- PubChem: 376219018
- PDB-CCD: EFD[PDBj]
